High affinity nerve growth factor receptor (gene NTRK1, UniProt P04629, HMDBP01503, locus 1q21-q22); also called Neurotrophic tyrosine kinase receptor type 1, TRK1-transforming tyrosine kinase protein, Trk-A, p140-TrkA

Organism: Homo sapiens
Type: enzyme
EC: 2.7.10.1
Location: Cell membrane; Single-pass type I membrane protein
General function: Involved in protein kinase activity
Specific function: Required for high-affinity binding to nerve growth factor (NGF), neurotrophin-3 and neurotrophin-4/5 but not brain- derived neurotrophic factor (BDNF). Known substrates for the Trk receptors are SHC1, PI 3-kinase, and PLC-gamma-1. Has a crucial role in the development and function of the nociceptive reception system as well as establishment of thermal regulation via sweating. Activates ERK1 by either SHC1- or PLC-gamma-1-dependent signaling pathway
Domains: Pkinase_Tyr (PF07714)

Associated metabolites
N-desmethylimatinib (PMID 15832750, 16052979, 16782438, 17579194, 17582306)

Gene Ontology
Component: membrane; membrane part; intrinsic to membrane; integral to membrane; cell part; integral to plasma membrane
Function: transmembrane receptor protein tyrosine kinase activity; catalytic activity; receptor activity; neurotrophin receptor activity; protein kinase activity; protein tyrosine kinase activity; transferase activity, transferring phosphorus-containing groups; kinase activity; nucleoside binding; purine nucleoside binding; adenyl nucleotide binding; adenyl ribonucleotide binding; atp binding; protein binding; transferase activity; binding; signal transducer activity; molecular transducer activity
Process: protein amino acid phosphorylation; metabolic process; enzyme linked receptor protein signaling pathway; transmembrane receptor protein tyrosine kinase signaling pathway; cellular metabolic process; phosphorus metabolic process; phosphate metabolic process; signaling; signaling pathway; cell surface receptor linked signaling pathway; phosphorylation

References
PMID 14702039, PMID 15489334, PMID 16710414, PMID 10391209, PMID 17344846, PMID 7823156, PMID 10388563, PMID 2927393, PMID 9290260, PMID 15870692, PMID 2869410, PMID 2966065, PMID 7565764, PMID 1532241, PMID 1850821, PMID 1849459, PMID 8325889, PMID 7510697, PMID 8155326, PMID 11244088, PMID 8524391, PMID 10490030, PMID 17196528, PMID 8696348, PMID 10090906, PMID 10330344, PMID 10443680, PMID 10233776, PMID 10861667, PMID 10982191, PMID 10567924